A microbial biotransformation rule
Anthrone derivative -> 2-Hydroxybenzoylacrylate derivative
Aerobic Likelihood: Neutral
EAWAG-BBD Reaction(s):
Not found
Comments:
This rule handles Baeyer-Villiger oxidation (bt0071) of anthrone derivatives and subsequent hydrolysis of the cyclic ester (bt0024). This rule is needed because the partial aromatic nature of the BV oxidation product does not permit its hydrolysis by bt0024. The oxidation and cleavage occurs between the carbonyl carbon and neighboring carbon with the biggest sigma charge.
Enzymes whose known reactions match this rule in silico (enviLink): questin monooxygenase (EC 1.14.13.43).

Rule bt0418: Anthrone derivative -> 2-[(2-Hydroxyphenyl)methyl]benzoate derivative.